Organism: Blochmanniella floridana

Sub-pathway: (R)-lactate from methylglyoxal
Step 2 of 2: Hydroxyacylglutathione hydrolase, gene gloB (Bfl223), UniProt Q7VQB7, EC 3.1.2.6
  an S-(2-hydroxyacyl)glutathione + H2O = a 2-hydroxy carboxylate + glutathione + H(+) [RHEA:21864]
  Cofactors: Zn(2+)
  Function: Thiolesterase that catalyzes the hydrolysis of S-D-lactoyl-glutathione to form glutathione and D-lactic acid.
  Evidence for the pathway: by sequence model

Pathway: methylglyoxal degradation (secondary metabolite metabolism) in Blochmanniella floridana.
